A human disease entry

[Genes]
MTOR (mechanistic target of rapamycin kinase)
TSC1 (TSC complex subunit 1)
TSC2 (TSC complex subunit 2)

[Pathways]
mTOR signaling pathway (hsa04150)
PI3K-Akt signaling pathway (hsa04151)
Insulin signaling pathway (hsa04910)
Autophagy - animal (hsa04140)

[Networks]
mTOR signaling (nt06522)

This disease is Focal cortical dysplasia of Taylor.
KEGG disease H01251
Also called: Focal cortical dysplasia type II
Category: Congenital malformation

Focal cortical dysplasia of Taylor (FCDT) is a subtype of cortical displasias. FCDT is characterized by epilepsy associated malformations that are often composed of balloon cells and dysplastic neurons. It has been found that inherited mutations in the TSC1 gene can cause this disorder.

[Classification]
Human diseases in ICD-11 classification > 20 Developmental anomalies > Structural developmental anomalies primarily affecting one body system > Structural developmental anomalies of the nervous system > LA05  Cerebral structural developmental anomalies
Pathway-based classification of diseases > Signal transduction > nt06522  mTOR signaling

[Cross-references]
ICD-11: LA05.51
MeSH: C537067
OMIM: 607341

[References]
Tassi L et al. Focal cortical dysplasia: neuropathological subtypes, EEG, neuroimaging and surgical outcome. Brain 125:1719-32 (2002) doi:10.1093/brain/awf175
Lim JS et al. Brain somatic mutations in MTOR cause focal cortical dysplasia type II leading to intractable epilepsy. Nat Med 21:395-400 (2015) PMID:25799227 [mTOR]
Lugnier C et al. Hamartin variants that are frequent in focal dysplasias and cortical tubers have reduced tuberin binding and aberrant subcellular distribution in vitro. J Neuropathol Exp Neurol 68:1136-46 (2009) PMID:19918125 [TSC1 TSC2]
